# Mto1p/Mss1p complex
Organism: Saccharomyces cerevisiae S288C
Source: CYC2008 curated catalogue

Subunits:
- MSS1
- MTO1

Method: Co-purification
References: PMID 9774408